Reaction catalysed:
- D-glucose + NAD(+) = D-glucono-1,5-lactone + NADH + H(+)
Rhea reactions: D-glucose + NAD(+) = D-glucono-1,5-lactone + NADH + H(+) (RHEA:14293)

This is EC 1.1.1.118, glucose 1-dehydrogenase (NAD(+)).
Class: Oxidoreductases (EC 1.-.-.-) > Acting on the CH-OH group of donors (EC 1.1.-.-) > With NAD(+) or NADP(+) as acceptor (EC 1.1.1.-)
